Polatuzumab vedotin (USAN)
KEGG drug D10761
Also called: Polatuzumab vedotin (genetical recombination) (JAN); Polatuzumab vedotin-piiq; Polivy (TN)

[Properties]
- Formula: C6670H10317N1745O2087S40
- Exact mass: 149533.3647
- Mol weight: 149625.39
- Type: Antibody-drug conjugate

[Efficacy]
- Antineoplastic

[Diseases]
- Diffuse large B-cell lymphoma

[Targets]
- CD79B

[Pathways of the targets]
- B cell receptor signaling pathway (hsa04662)

[Metabolism]
- Enzyme: CYP3A

[Class]
- Metabolizing enzyme substrate
- DG01633  CYP3A/CYP3A4 substrate

[Classification]
- Anatomical Therapeutic Chemical (ATC) classification > L ANTINEOPLASTIC AND IMMUNOMODULATING AGENTS > L01 ANTINEOPLASTIC AGENTS > L01F MONOCLONAL ANTIBODIES AND ANTIBODY DRUG CONJUGATES > L01FX Other monoclonal antibodies and antibody drug conjugates > L01FX14 Polatuzumab vedotin
- USP drug classification > Antineoplastics > Monoclonal Antibody/Antibody-Drug Conjugate > Anti-CD76b Antibodies > Polatuzumab Vedotin
- Therapeutic category of drugs in Japan > 4  Agents affecting cellular function > 42  Antineoplastics > 429  Miscellaneous > 4291  Other Antitumors
- Drug groups > Metabolizing enzyme substrate > DG01633  CYP3A/CYP3A4 substrate
- Target-based classification of drugs > Cell surface molecules and ligands > Other cell surface molecules > CD molecules > CD79B
- New drug approvals in the USA [br08319.html] > New molecular entities and new therapeutic biological products
- New drug approvals in Europe [br08329.html] > European public assessment reports (EPAR) authorised medicine
- New drug approvals in Japan [br08318.html] > Drugs with new active ingredients
- New drug approvals in the USA, Europe and Japan [br08328.html] > Approval dates by FDA, EMA and PMDA
- Drug metabolizing enzymes and transporters [br08309.html] > Drug metabolizing enzymes

[Comment]
- See Vedotin
- Therapeutic category: 4291
- ATC code: L01FX14
- Product: D10761<JP/US>

[Cross-references]
- CAS: 1313206-42-6
- PubChem: 295369351
